Candidate Homo sapiens genes, from OCR of the figure and alias matching: APOC3, S100A8, S100A9

Caption: Human studies have shown that age and HbA1c (as a marker of suboptimal glycemic control) are the strongest risk factors for incident CVD in people with T1DM. Other risk factors that associate with CVD risk are (in alphabetical order) APOC3, blood pressure, low HDL-cholesterol and altered HDL composition, LDL-cholesterol, renal disease, smoking, triglycerides, and white blood cell count. Research in mouse models of T1DM-associated lesion initiation and progression has demonstrated that APOC3 is in the causal pathway of diabetes-accelerated atherosclerosis, likely working by slowing the clearance of atherogenic remnant lipoprotein particles (RLPs) derived from triglyceride-rich lipoproteins (TRLs). These effects of diabetes are due to insulin deficiency and/or reduced hepatic insulin action rather than to hyperglycemia. In mouse models in which diabetes is associated with myelopoiesis, hyperglycemia contributes to the increased levels of circulating myeloid cells (monocytes and neutrophils), leading to increased lesion progression and reduced lesion regression through a pathway that involves the receptor for advanced glycation end-products (RAGE) in bone marrow progenitor cells and release of the damage-associated molecular pattern proteins S100A8 and S100A9 from neutrophils. However, myelopoiesis is not required for diabetes to exacerbate atherosclerosis, and hyperglycemia is not sufficient to explain the increased CVD risk associated with diabetes. Diabetes also results in cholesteryl ester accumulation in macrophages through an APOC3-dependent pathway, and causes dampened macrophage metabolism - macrophage phenotypes likely to contribute to worsened lesion morphology, including necrotic core expansion. CVD risk factors in people with T1DM that play causal roles in mouse models of T1DM-associated atherosclerosis are highlighted by red font. WBC; white blood cell count. More research is needed to establish whether similar mechanisms apply to T2DM. Created with BioRender.com.
Paper: 2021 George Lyman Duff Memorial Lecture: The Remnant Lipoprotein Hypothesis of Diabetes-Associated Cardiovascular Disease. Karin E. Bornfeldt. Arterioscler Thromb Vasc Biol. ;42(7):819-830. PMC9395173, F1
Pathway figure: Using human data on cardiovascular risk associated with T1DM to guide mechanistic studies in mouse models
